A KEGG ortholog group

[Pathways]
Cell cycle (map04110)

[Functional classification]
KEGG Orthology (KO) > Brite Hierarchies > Protein families: genetic information processing > DNA replication proteins
DNA replication proteins > Eukaryotic type > DNA Replication Initiation Factors > DDK (Dbf-4 dependent kinase)

This ortholog is protein DBF4.
KEGG ortholog K06629
Symbol: DBF4, ASK

[Genes in model organisms]
Homo sapiens (human): DBF4, DBF4B
Mus musculus (house mouse): Dbf4
Rattus norvegicus (rat): Dbf4
Danio rerio (zebrafish): dbf4b, dbf4

[References]
Kumagai H et al. A novel growth- and cell cycle-regulated protein, ASK, activates human Cdc7-related kinase and is essential for G1/S transition in mammalian cells. Mol Cell Biol 19:5083-95 (1999) doi:10.1128/MCB.19.7.5083
